# The Ni2+-Co2+ Transporter (NiCoT) Family (TC 2.A.52)

Transporter Classification Database family. Class 2: Electrochemical Potential-driven Transporters; subclass 2.A: Porters (uniporters, symporters, antiporters). Superfamily: Transporter-Opsin-G protein-coupled receptor (TOG) Superfamily. 15 transport systems.

2.A.52.1.1  High affinity Ni2+-specific transporter, HoxN (Hebbeln and Eitinger 2004).
  Example: HoxN of Ralstonia eutropha [Bacteria]
  Substrates: nickel(2+)
  Protein: hoxN (P23516) - High-affinity nickel transport protein - Cupriavidus necator (strain ATCC 17699 / DSM 428 / KCTC 22496 / NCIMB 10442 / H16 / Stanier 337) (Ralstonia eutropha) - 8 TMS - Cell inner membrane / Multi-pass membrane protein
  PMIDs: 1847142, 7896709, 12948488, 7934894
  Pfam: PF03824

2.A.52.1.2  Co2+ transporter, NhlF (also transports Ni2+ with low affinity) (Hebbeln and Eitinger 2004).
  Example: NhlF of Rhodococcus rhodochrous [Proteobacteria]
  Substrates: cobalt(2+), nickel(2+)
  Protein: nhlF (P96454) - Cobalt transport protein NhlF - Rhodococcus rhodochrous - 8 TMS - Cell inner membrane / Multi-pass membrane protein
  PMIDs: 8990157
  Pfam: PF03824

2.A.52.1.3  Ni2+ -specific transporter, Nic1p (Eitinger et al. 2000).
  Example: Nic1p of Schizosaccharomyces pombe [Yeast]
  Substrates: nickel(2+)
  Protein: nic1 (O74869) - High-affinity nickel transport protein nic1 - Schizosaccharomyces pombe (strain 972 / ATCC 24843) (Fission yeast) - 7 TMS - Membrane / Multi-pass membrane protein
  PMIDs: 11859360, 10748059
  Pfam: PF03824

2.A.52.1.4  High affinity Ni2+ uptake porter, NixA. Transcription is regulated by NixR (Wolfram et al. 2006). The metal selectivity and translocation mechanism in proteoliposomes of the transmembrane NiCoT transporter NixA from Helicobacter pylori have been reported (Hernandez et al. 2024).
  Example: NixA of Helicobacter pylori [Bacteria]
  Substrates: nickel(2+)
  Protein: nixA (Q48262) - High-affinity nickel-transport protein NixA - Helicobacter pylori (strain ATCC 700392 / 26695) (Campylobacter pylori) - 7 TMS - Cell inner membrane / Multi-pass membrane protein
  PMIDs: 7651142, 9252185, 10692379
  Pfam: PF03824

2.A.52.1.5  NisA of 350 aas and 8 TMSs (Hebbeln and Eitinger 2004; Deng et al. 2013).
  Example: NisA of Staphylococcus aureus [Firmicutes]
  Substrates: nickel(2+)
  Protein: G8RFY4 - HoxN/HupN/NixA family nickel/cobalt transporter - Staphylococcus aureus subsp. aureus M013 - 8 TMS

2.A.52.1.6  HupN of 381 aas and 8 TMSs (Hebbeln and Eitinger 2004; Deng et al. 2013).
  Example: HupN of Brandyrhizobium japonicum [Proteobacteria]
  Protein: hupN (Q45247) - Hydrogenase nickel incorporation protein HupN - Bradyrhizobium diazoefficiens (strain JCM 10833 / BCRC 13528 / IAM 13628 / NBRC 14792 / USDA 110) - 8 TMS - Cell inner membrane / Multi-pass membrane protein

2.A.52.1.7  NicT is a heavy metal transporter of 372 aas with 8 TMSs in a 4 + 4 TMS arrangement suggesting of a 4 TMS repeat unit. Actually it looks like a 2 + 2 + 2 + 2 arrangement. It is a NiCoT family transporter of Mycobacterium tuberculosis (Rv2856/NicT). It also behaves as a drug efflux pump that facilitates cross-resistance to antibiotics (Adhikary et al. 2022).
  Example: NicT of Mycobacterium tuberculosis [Actinobacteria]
  Substrates: nickel(2+), antimicrobial agent, drug
  Protein: O05804 - HoxN/HupN/NixA family nickel transporter - Mycobacterium tuberculosis - 8 TMS

2.A.52.1.8  Putative high affinity nickel ion uptake transporter of 413 aas and 8 TMSs
  Example: Nickel transporter of Neurospora crassa [Fungi]
  Substrates: nickel(2+)
  Protein: NCU08225 (Q7S3L8) - Putative uncharacterized protein - Neurospora crassa (strain ATCC 24698 / 74-OR23-1A / CBS 708.71 / DSM 1257 / FGSC 987) - 7 TMS

2.A.52.1.9  NicO homologue of 363 aas and 6 TMSs
  Example: NicO of Emailiania huxleyi [Haptophyceae]
  Substrates: nickel(2+)
  Protein: R1EDF9 - Uncharacterized protein - Emiliania huxleyi CCMP1516 - 6 TMS

2.A.52.2.1  Putative Ni2+/Co2+ uptake transporter of 277 aas and 7 TMSs.
  Example: Nickel/cobalt transporter of Leptospirillum ferroxidans [Nitrospirae]
  Substrates: cobalt(2+), nickel(2+)
  Protein: I0IS63 - Putative high-affinity nickeltransporter - Leptospirillum ferrooxidans (strain C2-3) - 7 TMS

2.A.52.2.2  Putative Ni2+/Co2+ transporter of 269 aas and 7 TMSs.
  Example: Nickel/cobalt transporter of Dechloromonas aromatica [Proteobacteria]
  Substrates: cobalt(2+), nickel(2+)
  Protein: Q478Q8 - High-affinity nickel-transporter - Dechloromonas aromatica (strain RCB) - 7 TMS

2.A.52.2.3  Putative Ni2+/Co2+ uptake porter of 220 aas and 6 TMSs.
  Example: Nickel/cobalt porter of Thermus thermophilus [Deinococcus/Thermus]
  Substrates: cobalt(2+), nickel(2+)
  Protein: H9ZUP4 - High-affinity nickel permease - Thermus thermophilus JL-18 - 6 TMS

2.A.52.2.4  Putative nickel/cobalt porter of 227 aas and 6 TMSs
  Example: Ni2+ porter of Deinococcus deserti [Deinococcus/Thermus]
  Substrates: cobalt(2+), nickel(2+)
  Protein: C1D347 - Uncharacterized protein - Deinococcus deserti (strain VCD115 / DSM 17065 / LMG 22923) - 6 TMS

2.A.52.2.5  Putative transporter of 274 aas and 6 TMSs.
  Example: Transporter of Chitinophaga pinensis [Bacteroidetes]
  Protein: C7PI41 - High-affinity nickel permease-like protein - Chitinophaga pinensis (strain ATCC 43595 / DSM 2588 / NCIB 11800 / UQM 2034) - 6 TMS

2.A.52.2.6  NiCoT homologue of 224 aas and 6 TMSs.
  Example: NiCoT family member of Gloeobacter violaceus [Cyanobacteria]
  Substrates: nickel(2+)
  Protein: Q7NN80 - Glr0533 protein - Gloeobacter violaceus (strain PCC 7421) - 6 TMS